Pathway figure: Biosynthetic approaches to efficient assimilation of CO2 via photorespiration modification in plant chassis
Paper: Biosynthetic approaches to efficient assimilation of CO2 via photorespiration modification in plant chassis. Qing Wang, et al. Front Bioeng Biotechnol. 2022;10:979627. PMC9393500, F1
Candidate Homo sapiens genes, from OCR of the figure and alias matching: CAT, HLA-DRB1, HYI

Caption: The photorespiratory bypasses implemented into plants. The natural photorespiratory pathway and biosynthetic bypasses to photorespiration are marked by defined color. BASS, Bile acid sodium symporter; PLGG, glycolate-glycerate transporter. The first bypass in the chloroplast (red and orange; ; ; ; ; ; ; ): GLO, glycolate oxidase; CAT, catalase; GDH, glycolate dehydrogenase; GCL, glyoxylate carboligase; TSR, tartronic semialdehyde reductase. The second bypass in the chloroplast (red and blue; ; ; ): MS, malate synthase; ME, malic enzyme; PDH, pyruvate dehydrogenase. The third bypass in the chloroplast (green; ): OXO, oxalate oxidase. The first bypass in the peroxisome (purple; ): HYI, hydroxypyruvate isomerase. The second bypass in the peroxisome (dark red; ): AGAT, aspartate:glyoxylate aminotransferase; BHAA, β-hydroxyaspartate aldolase; BHAD, β-hydroxyaspartate dehydratase; ISR, iminosuccinate reductase.
